A drug group

Class:
Antibacterial
DG01479  beta-Lactamase inhibitor

This drug group is Avibactam.
KEGG drug group DG03242

Members:
D10340  Avibactam sodium (JAN)
D12447  Avibactam tomilopil (USAN)
